Possible Homo sapiens genes, matched automatically to the figure's text: TMED7, LINC01194, FAS, FASN, DESI1, SLC35G1

Caption: Model for the proposed role of TgACS1 in extracellular parasites: metabolic activation of fatty acids through PTS1-based re-localization in peroxisomal-like patches allowing parasite motility by putatively fueling parasite β-oxidation pathway. Inactivated FAs from the extracellular environment, the host, and/or de novo made by the parasite are incorporated into the glycerolipid pathway of the parasite to form TAGs, which are stored in parasite lipid droplets. When TgACS1 is present with its predicted PTS1 sequence, the protein relocates in peroxisomal-like structure/patch where it likely fuels the parasite β-oxidation to provide energy and allow parasite motility by activating parasite fatty acids from any source (central part of the diagram). Upon the depletion of TgACS1 in extracellular parasites, parasite lipid droplet levels increase, while there is a significant decrease in FFA levels, leading to a significant reduction in parasite motility (right side of the diagram). When TgACS1 is lacking its PTS1 (TgACS1ΔPTS), there is a milder increase in LD number than without TgACS1. The pool of TgACS1 lacking its PTS is found scattered throughout the parasite’s cytosol, preventing the protein to activate FA in bulk at peroxisomal-like patches.
Paper: The acyl-CoA synthetase TgACS1 allows neutral lipid metabolism and extracellular motility in Toxoplasma gondii through relocation via its peroxisomal targeting sequence (PTS) under low nutrient conditions. Sarah Charital, et al. mBio. 2024 Apr;15(4):e00427-24. PMC11005404, F9
Pathway figure: Acyl-CoA synthetase TgACS1 allows neutral lipid metabolism and extracellular motility in Toxoplasma gondii through relocation via its peroxisomal targeting sequence (PTS) under low nutrient conditions
